Pathway: tRNA modification
Organism: Francisella tularensis subsp. holarctica (strain LVS)

Class: tRNA modification

Member: tRNA-cytidine(32) 2-sulfurtransferase 1, gene ttcA1 (FTL_0760), UniProt Q2A447, EC 2.8.1.-
  cytidine(32) in tRNA + S-sulfanyl-L-cysteinyl-[cysteine desulfurase] + AH2 + ATP => 2-thiocytidine(32) in tRNA + L-cysteinyl-[cysteine desulfurase] + A + AMP + diphosphate + H(+) [RHEA:57048]
  Cofactors: Mg(2+), [4Fe-4S] cluster
  Location: Cytoplasm
  Function: Catalyzes the ATP-dependent 2-thiolation of cytidine in position 32 of tRNA, to form 2-thiocytidine (s(2)C32). The sulfur atoms are provided by the cysteine/cysteine desulfurase (IscS) system.
  Evidence for the pathway: by sequence model
Member: tRNA-cytidine(32) 2-sulfurtransferase 2, gene ttcA2 (FTL_1043), UniProt Q2A3F9, EC 2.8.1.-
  cytidine(32) in tRNA + S-sulfanyl-L-cysteinyl-[cysteine desulfurase] + AH2 + ATP => 2-thiocytidine(32) in tRNA + L-cysteinyl-[cysteine desulfurase] + A + AMP + diphosphate + H(+) [RHEA:57048]
  Cofactors: Mg(2+), [4Fe-4S] cluster
  Location: Cytoplasm
  Evidence for the pathway: by sequence model
